# adenylylsulfatase
EC 3.6.2.1
Class: Hydrolases > Acting on acid anhydrides > In sulfonyl-containing anhydrides
Systematic name: adenylyl-sulfate sulfohydrolase
Also called: adenosine 5-phosphosulfate sulfohydrolase; adenylylsulfate sulfohydrolase

Reaction
* adenylyl sulfate + H2O = AMP + sulfate

Reactions in KEGG
* Adenylyl sulfate + H2O <=> AMP + Sulfate (R00531)

Substrates
* adenylyl sulfate; H2O

Products
* AMP; sulfate

Pathways
* Sulfur metabolism (map00920)
* Metabolic pathways (map01100)

Orthologs
* sulfate adenylyltransferase (ADP) / adenylylsulfatase (HINT4, K22966): Arabidopsis HINT4

History
* EC 3.6.2.1 created 1972

References
* Bailey-Wood R et al. A rat liver sulphohydrolase enzyme acting on adenylyl sulphate. Biochem J 112:257-8 (1969) PMID:5801298
